Androstenols
Mus musculus, Comparative Toxicogenomics Database, MeSH D000737

Androstenols results in decreased expression of mRNA:
- Cyp1a2, Cyp2e1 (PMID 17962186)
- Cyp3a11 (PMID 12049174)
- Nr1i3 (PMID 16929008)

Androstenols affects the localization of protein:
- Nr1i3 (PMID 17962186)

Androstenols results in decreased activity of protein:
- Nr1i3 (PMID 14742670)

Interactions in context:
- Androstenols inhibits the reaction [1,4-bis(2-(3,5-dichloropyridyloxy))benzene promotes the reaction [NR1I3 protein binds to CYP2B10 promoter]] (PMID 17962186)
- Androstenols inhibits the reaction [1,4-bis(2-(3,5-dichloropyridyloxy))benzene results in increased expression of CYP2B10 mRNA] (PMID 12049174)
- Androstenols inhibits the reaction [Phenobarbital results in increased expression of CYP2B10 mRNA] (PMID 12049174)
- Androstenols inhibits the reaction [1,4-bis(2-(3,5-dichloropyridyloxy))benzene results in increased expression of CYP3A11 mRNA] (PMID 12049174)
- Androstenols inhibits the reaction [Phenobarbital results in increased expression of CYP3A11 mRNA] (PMID 12049174)
- Androstenols inhibits the reaction [pirinixic acid results in increased expression of EHHADH mRNA] (PMID 17962186)
- Androstenols inhibits the reaction [NR1I3 protein results in increased expression of LRATD1 mRNA] (PMID 21424122)
- Androstenols inhibits the reaction [NR1I3 protein binds to NCOA1 protein] (PMID 23015691)
- Androstenols promotes the reaction [NR1I3 protein modified form binds to NCOR1 protein] (PMID 18973326)
- 1,4-bis(2-(3,5-dichloropyridyloxy))benzene inhibits the reaction [[Androstenols results in decreased activity of NR1I3 protein] which results in decreased expression of SULT2A1 mRNA] (PMID 14742670)
- 2,2',4,4',5-pentachlorobiphenyl inhibits the reaction [Androstenols results in decreased activity of NR1I3 protein] (PMID 19746742)
- 2,3,3',4,4',5-hexachlorobiphenyl inhibits the reaction [Androstenols results in decreased activity of NR1I3 protein] (PMID 19746742)
- 2,3,3',4,4'-pentachlorobiphenyl inhibits the reaction [Androstenols results in decreased activity of NR1I3 protein] (PMID 19746742)
- 2,4,5,2',4',5'-hexachlorobiphenyl inhibits the reaction [Androstenols results in decreased activity of NR1I3 protein] (PMID 19746742)
- Androstenols binds to and results in decreased activity of NR1I3 protein (PMID 19746742, 23015691)
- Androstenols inhibits the reaction [1,4-bis(2-(3,5-dichloropyridyloxy))benzene results in increased expression of NR1I3 mRNA] (PMID 31170421)
- Androstenols inhibits the reaction [3,4,5,4'-tetramethoxystilbene results in increased expression of NR1I3 mRNA] (PMID 31170421)
- [Androstenols results in decreased activity of NR1I3 protein] which results in decreased expression of SULT2A1 mRNA (PMID 14742670)
- DDT inhibits the reaction [Androstenols results in decreased activity of NR1I3 protein] (PMID 19746742)
- Dichlorodiphenyl Dichloroethylene inhibits the reaction [Androstenols results in decreased activity of NR1I3 protein] (PMID 19746742)
- nonachlor inhibits the reaction [Androstenols results in decreased activity of NR1I3 protein] (PMID 19746742)
- PCB 180 inhibits the reaction [Androstenols results in decreased activity of NR1I3 protein] (PMID 19746742)
